# DGKQ, diacylglycerol kinase, theta 110kDa (Homo sapiens)

Lipid-related gene in the LIPID MAPS Proteome Database (LMP000923). Gene ID 1609. UniProt P52824.

Synonyms: DAGK; DAGK4; DAGK7
Alternate names: diacylglycerol kinase theta; DGK-theta; DAG kinase theta; diglyceride kinase theta
Map Location: 4p16.3
EC Number: 2.7.1.107
Summary: The protein encoded by this gene contains three cysteine-rich domains, a proline-rich region, and a pleckstrin homology domain with an overlapping Ras-associating domain. It is localized in the speckle domains of the nucleus, and mediates the regeneration of phosphatidylinositol (PI) from diacylglycerol in the PI-cycle during cell signal transduction. [provided by RefSeq, Jul 2008]
Catalytic Activity: ATP + 1,2-diacyl-sn-glycerol = ADP + 1,2- diacyl-sn-glycerol 3-phosphate.
Enzyme Regulation: Inactivated by binding to RHOA. Not inhibited by phosphatidylserine.
Function: Phosphorylates diacylglycerol (DAG) to generate phosphatidic acid (PA). May regulate the activity of protein kinase C by controlling the balance between these two signaling lipids. Activated in the nucleus in response to alpha-thrombin and nerve growth factor (By similarity). May be involved in cAMP- induced activation of NR5A1 and subsequent steroidogenic gene transcription by delivering PA as ligand for NR5A1. Acts synergistically with NR5A1 on CYP17 transcriptional activity.
Ptm: Phosphorylated by PRKCE and PRKCH in vitro.
Similarity: Belongs to the eukaryotic diacylglycerol kinase family.
Similarity: Contains 1 DAGKc domain. {ECO
Similarity: Contains 1 Ras-associating domain.
Similarity: Contains 3 phorbol-ester/DAG-type zinc fingers.
Subcellular Location: Cytoplasm. Cell membrane. Cytoplasm, cytoskeleton. Nucleus. Nucleus speckle. Note=Translocates to the nucleus in response to thrombin stimulation (By similarity). Translocates to the plasma membrane in response to steroid hormone receptor stimulation. Translocation to the plasma membrane is dependent on G-protein coupled receptor stimulation and subsequent activation of PRKCE and probably PRKCH.
Subunit: Interacts with RHOA (constitutively activated, GTP- bound); the interaction inhibits DGKQ. Interacts with PRKCE. Interacts with PRKCH. Interacts with PLCB1. Interacts with NR5A1; the interaction requires the LXXLL motif 1 and LXXLL motif 2 in DGKQ. {ECO
KEGG pathways: Glycerolipid metabolism; Glycerophospholipid metabolism; Metabolic pathways
Reactome pathways: GPCR downstream signaling
GO function: activating transcription factor binding (IPI); ATP binding (IEA); diacylglycerol kinase activity (IDA); kinase binding (IPI); metal ion binding (IEA); NAD+ kinase activity (IEA); phospholipase binding (IPI)
GO process: blood coagulation (TAS); cAMP-mediated signaling (IDA); G-protein coupled receptor signaling pathway (IMP); platelet activation (TAS); protein kinase C-activating G-protein coupled receptor signaling pathway (IEA); protein kinase C signaling (IDA); regulation of transcription from RNA polymerase II promoter (IDA); response to ATP (IDA); thrombin receptor signaling pathway (IDA)
GO component: cytoplasm (IDA); cytoskeleton (IDA); cytosol (IDA); nuclear speck (IDA); nucleus (IDA); plasma membrane (IDA)
Domains: ATP-NAD kinase-like domain; Diacylglycerol kinase, accessory domain; Diacylglycerol kinase, catalytic domain; Protein kinase C-like, phorbol ester/diacylglycerol-binding domain; Ras-association; Ubiquitin-related domain